# C1b-C1x:O2b+*-*+C1z:C2b-C2y; C2b-C1y:*-C2y:C1b+C2c-C1x+C1y; C2b-C2y:*-C1y:C1b+C2c-C1x+C2y; C2b-C2y:*-C2y:C1b+C2c-C1x+C1c; C2b-C2y:*-C2y:C1b+C2c-C1x+C1z; C2c-C1c:*-*:C1a+C1a+C2b-C1a+C1a+C2y; C2c-C1y:*-*:C1a+C1b+C2b-C1a+C1x+C1y; C2c-C1z:*-C1x:C1a+C1b+C2b-C1a+C1x+C2y
KEGG reaction class RC02781 (atom-type changes at the reaction centre, the different atoms and the matched atoms)

Substrate-product pairs:
Geranylgeranyl diphosphate / Fusicocca-2,10(14)-diene

Reactions:
Geranylgeranyl diphosphate <=> Fusicocca-2,10(14)-diene + Diphosphate (R09123)

Pathways:
Diterpenoid biosynthesis (rn00904)
Biosynthesis of secondary metabolites (rn01110)

Orthologs:
fusicocca-2,10(14)-diene synthase [EC:4.2.3.43] (K14047)
